Drug group: Sorafenib
KEGG drug group DG00713

## Class
Antineoplastic
DG01918  Tyrosine kinase inhibitor

## Members
D08524  Sorafenib (USAN/INN)
D06272  Sorafenib tosylate (USAN); Sorafenib tosilate (JAN)  <JP/US>

## Comment
ATC code: L01EX02
